suxibuzone
Rattus norvegicus, Comparative Toxicogenomics Database, MeSH C003371

Suxibuzone results in decreased activity of protein:
- Pklr (PMID 3107799)
